Reaction: (R)-pantolactone:NADP+ oxidoreductase
KEGG reaction R03155

Equation:
(R)-Pantolactone + NADP+ <=> Dihydro-4,4-dimethyl-2,3-furandione + NADPH + H+

Compounds:
- NADPH (C00005, C21H30N7O17P3)
- NADP+ (C00006, C21H29N7O17P3)
- H+ (C00080, H)
- (R)-Pantolactone (C01012, C6H10O3)
- Dihydro-4,4-dimethyl-2,3-furandione (C01125, C6H8O3)

Substrate-product pairs:
- NADPH / NADP+ (RC00001)
- (R)-Pantolactone / Dihydro-4,4-dimethyl-2,3-furandione (RC00155)

Enzymes:
- 2-dehydropantolactone reductase (Re-specific) (EC 1.1.1.168)
- 2-dehydropantolactone reductase (Si-specific) (EC 1.1.1.214)
- 2-dehydropantolactone reductase (EC 1.1.1.358)

Comment:
- specific for the A-face of NADP+ (ec 1.1.1.168)
- specific for the B-face of NADP+ (ec 1.1.1.214)

Cross-references:
- RHEA: 18984
